Dibenz(b,f)(1,4)oxazepine-10(11H)-carboxylic acid, 8-chloro-, 2-acetylhydrazide
organism not stated, Comparative Toxicogenomics Database, MeSH D012531

Interactions in context:
- Dibenz(b,f)(1,4)oxazepine-10(11H)-carboxylic acid, 8-chloro-, 2-acetylhydrazide binds to and results in decreased activity of PTGER1 protein (PMID 19407222, 20228412)
